cwp1
Schizosaccharomyces pombe, Gene Ontology annotations (PomBase)

Regulator gene: SPAPB1A10.04c, geranylgeranyltransferase type 1 alpha subunit Cwp1

Targets (1):
- ras1 (SPAC17H9.09c), GTPase Ras1: target of protein farnesyltransferase activity, direct assay, PMID 10617635
